Reaction: MocA + PaoD = Enzyme-ligand complex
Not balanced or not checked.

The same reaction in each source database:
- SABIO-RK: MocA + PaoD = Enzyme-ligand complex

Names: molybdenum cofactor cytidylyltransferase
EC numbers: 2.7.7.76 (molybdenum cofactor cytidylyltransferase)
Source identifiers: SABIO-RK 15328
MetaNetX MNXR194788
